# (2E,6E)-farnesyl-diphosphate diphosphate-lyase [cyclizing, (+)-(1E,4E,6S,7R)-germacra-1(10),4-dien-6-ol-forming]
KEGG reaction R11831

## Equation
trans,trans-Farnesyl diphosphate + H2O <=> (+)-(1E,4E,6S,7R)-Germacra-1(10),4-dien-6-ol + Diphosphate

## Compounds
H2O (C00001, H2O)
Diphosphate (C00013, H4P2O7)
trans,trans-Farnesyl diphosphate (C00448, C15H28O7P2)
(+)-(1E,4E,6S,7R)-Germacra-1(10),4-dien-6-ol (C21686, C15H26O)

## Enzymes
(+)-(1E,4E,6S,7R)-germacra-1(10),4-dien-6-ol synthase (EC 4.2.3.166)

## Cross-references
RHEA: 12195
